FrmR/RcnR family transcriptional regulator, repressor of rcnA expression
KEGG ortholog K23240
Symbol: rcnR

Functional classification:
KEGG Orthology (KO) > Brite Hierarchies > Protein families: genetic information processing > Transcription factors
Transcription factors > Prokaryotic type > Other transcription factors > Others

Genes in model organisms:
Escherichia coli K-12 MG1655: rcnR

Cross-references:
COG: COG1937

References:
Iwig JS et al. Nickel homeostasis in Escherichia coli - the rcnR-rcnA efflux pathway and its linkage to NikR function. Mol Microbiol 62:252-62 (2006) doi:10.1111/j.1365-2958.2006.05369.x
